CCL2 (chemokine (C-C motif) ligand 2)
Signalling relations curated in SPIKE. Organism: Homo sapiens.

Upstream: AP-1_I activates (+) CCL2 by transcription regulation [Lin 2004, PMID 15022320] [Chen 2004, PMID 14978197]
Upstream: NFkB activates (+) CCL2 by transcription regulation [Thibeault 2001, PMID 11343293] [Dwarakanath 2004, PMID 15081318] [Kutlu 2003, PMID 12540607]
Downstream: CCL2 activates (+) MMP14 by indirect [G?lvez 2005, PMID 15516694]
Interacts with: ACKR2 (IP) [PMID 16189514]